Organism: Homo sapiens
Source: OmniPath curated transcription factor targets

Targets, with the resources that list them (1):
- SLC5A5 (solute carrier family 5 member 5): SIGNOR; PMID 14623893

Transcription factor: TSHB (thyroid stimulating hormone subunit beta)
